Organism: Thermosynechococcus vestitus (strain NIES-2133 / IAM M-273 / BP-1)

Member: Fructose-1,6-bisphosphatase class 1, gene fbp (tll0541), UniProt Q8DLF2, EC 3.1.3.11
  beta-D-fructose 1,6-bisphosphate + H2O = beta-D-fructose 6-phosphate + phosphate [RHEA:11064]
  Cofactors: Mg(2+)
  Location: Cytoplasm
  Evidence for the pathway: by sequence model
Member: D-fructose 1,6-bisphosphatase class 2/sedoheptulose 1,7-bisphosphatase, gene tll1276, UniProt Q8DJE9, EC 3.1.3.11, 3.1.3.37
  beta-D-fructose 1,6-bisphosphate + H2O = beta-D-fructose 6-phosphate + phosphate [RHEA:11064]
  D-sedoheptulose 1,7-bisphosphate + H2O = D-sedoheptulose 7-phosphate + phosphate [RHEA:17461]
  Cofactors: Mn(2+)

Pathway: Calvin cycle (carbohydrate biosynthesis) in Thermosynechococcus vestitus (strain NIES-2133 / IAM M-273 / BP-1).
